MNXR168775: reaction in the MetaNetX namespace

Reaction: N(4)-(beta-D-glucosyl)-L-asparaginyl-[protein] + UDP = L-asparaginyl-[protein] + UDP-alpha-D-glucose
Not balanced or not checked.
Compounds:
- N(4)-(beta-D-glucosyl)-L-asparaginyl-[protein] (MNXM1090309; rheaG:11400)
- UDP (MNXM1102128; chebi:58223), C9H11N2O12P2, charge -3, SMILES O=C1C=CN([C@@H]2O[C@H](COP(=O)([O-])OP(=O)([O-])[O-])[C@@H](O)[C@H]2O)C(=O)N1
- L-asparaginyl-[protein] (MNXM1090565; rheaG:12804)
- UDP-alpha-D-glucose (MNXM1364019; chebi:58885), C15H22N2O17P2, charge -2, SMILES O=C1C=CN([C@@H]2O[C@H](COP(=O)([O-])OP(=O)([O-])O[C@H]3O[C@H](CO)[C@@H](O)[C@H](O)[C@H]3O)[C@@H](O)[C@H]2O)C(=O)N1

The same reaction in each source database:
- Rhea 45952: L-asparaginyl-[protein] + UDP-alpha-D-glucose = N(4)-(beta-D-glucosyl)-L-asparaginyl-[protein] + UDP + H(+)
